Organism: Saccharopolyspora erythraea (strain ATCC 11635 / DSM 40517 / JCM 4748 / NBRC 13426 / NCIMB 8594 / NRRL 2338)

Sub-pathway: dimethylallyl diphosphate from isopentenyl diphosphate
Step 1 of 1: Isopentenyl-diphosphate Delta-isomerase, gene idi (SACE_5210), UniProt A4FK76, EC 5.3.3.2
  isopentenyl diphosphate = dimethylallyl diphosphate [RHEA:23284]
  Cofactors: Mg(2+), Mn(2+)
  Location: Cytoplasm
  Evidence for the pathway: by sequence model

Pathway: dimethylallyl diphosphate biosynthesis (isoprenoid biosynthesis) in Saccharopolyspora erythraea (strain ATCC 11635 / DSM 40517 / JCM 4748 / NBRC 13426 / NCIMB 8594 / NRRL 2338).
